RHEA:57792: nitroarene dioxygenase

Enzyme classification: EC 1.14.12.23, nitroarene dioxygenase
Equation: 3,4-dinitrotoluene + NADH + O2 = 4-methyl-6-nitrocatechol + nitrite + NAD(+)
Left side:
- 3,4-dinitrotoluene: CHEBI:142285; formula C7H6N2O4, charge 0; SMILES Cc1ccc([N+](=O)[O-])c([N+](=O)[O-])c1
- NADH [NADH(2−)]: CHEBI:57945; formula C21H27N7O14P2, charge -2; SMILES NC(=O)C1=CN([C@@H]2O[C@H](COP(=O)([O-])OP(=O)([O-])OC[C@H]3O[C@@H](n4cnc5c(N)ncnc54)[C@H](O)[C@@H]3O)[C@@H](O)[C@H]2O)C=CC1
- O2 [dioxygen]: CHEBI:15379; formula O2, charge 0; SMILES O=O
Right side:
- 4-methyl-6-nitrocatechol [5-methyl-3-nitrocatechol]: CHEBI:142286; formula C7H7NO4, charge 0; SMILES Cc1cc(O)c(O)c([N+](=O)[O-])c1
- nitrite: CHEBI:16301; formula NO2, charge -1; SMILES O=N[O-]
- NAD(+) [NAD(1−)]: CHEBI:57540; formula C21H26N7O14P2, charge -1; SMILES NC(=O)c1ccc[n+]([C@@H]2O[C@H](COP(=O)([O-])OP(=O)([O-])OC[C@H]3O[C@@H](n4cnc5c(N)ncnc54)[C@H](O)[C@@H]3O)[C@@H](O)[C@H]2O)c1
Reaction SMILES (left to right): CC1=CC=C([N+](=O)[O-])C([N+](=O)[O-])=C1.NC(=O)C1=CN([C@@H]2O[C@H](COP(=O)([O-])OP(=O)([O-])OC[C@H]3O[C@@H](N4C=NC5=C4N=CN=C5N)[C@H](O)[C@@H]3O)[C@@H](O)[C@H]2O)C=CC1.O=O>>CC1=CC([N+](=O)[O-])=C(O)C(O)=C1.O=N[O-].NC(=O)C1=CC=C[N+]([C@@H]2O[C@H](COP(=O)([O-])OP(=O)([O-])OC[C@H]3O[C@@H](N4C=NC5=C4N=CN=C5N)[C@H](O)[C@@H]3O)[C@@H](O)[C@H]2O)=C1
Status: approved, chemically balanced.
Cross-references: MetaCyc RXN-16799

Literature: PMID:11823201
